Organism: Mus musculus
Source: TRRUST v2
Content: regulatory links found by sentence-based text mining and checked by hand

Targets, direction not stated (2):
- Myc (Myc proto-oncogene, bHLH transcription factor): PMID 19339689
- Zfx (zinc finger protein X-linked): PMID 19339689

Transcription factor: Cnot3 (CCR4-NOT transcription complex, subunit 3)
